# CMP-3-deoxy-D-manno-oct-2-ulosonate:(KDO)-lipid IVA 3-deoxy-D-manno-oct-2-ulosonate transferase
KEGG reaction R05074

## Equation
3-Deoxy-D-manno-octulosonyl-lipid IV(A) + CMP-3-deoxy-D-manno-octulosonate <=> KDO2-lipid IVA + CMP

## Compounds
* CMP (C00055, C9H14N3O8P)
* CMP-3-deoxy-D-manno-octulosonate (C04121, C17H26N3O15P)
* 3-Deoxy-D-manno-octulosonyl-lipid IV(A) (C06024, C76H142N2O30P2)
* KDO2-lipid IVA (C06025, C84H154N2O37P2)

## Substrate-product pairs
* CMP / CMP-3-deoxy-D-manno-octulosonate (RC00009)
* 3-Deoxy-D-manno-octulosonyl-lipid IV(A) / KDO2-lipid IVA (RC00077)

## Pathways
* Lipopolysaccharide biosynthesis (map00540)
* Metabolic pathways (map01100)

## Modules
* KDO2-lipid A biosynthesis, Raetz pathway, LpxL-LpxM type (M00060)

## Enzymes
* (Kdo)-lipid IVA 3-deoxy-D-manno-octulosonic acid transferase (EC 2.4.99.13)

## Orthologs
* 3-deoxy-D-manno-octulosonic-acid transferase (kdtA, waaA, K02527): Arabidopsis KDTA; E. coli waaA

## Comment
* Same as: R06285

## Cross-references
* RHEA: 28065
